SVOPL (Homo sapiens): relations recorded in Comparative Toxicogenomics Database
Gene-to-gene relations here were derived automatically, often by joining two papers through a shared chemical. They need not mean that one gene acts on the other.

SVOPL has its expression controlled by NOG [PMID 27188386].
SVOPL is affected by S-(1,2-dichlorovinyl)-L-cysteine [PMID 35811015]; benzo[a]pyrene [PMID 27901495]; bisphenol A [PMID 31601247]; bortezomib [PMID 20977926]; cyclosporin A [PMID 27989131]; dorsomorphin [PMID 27188386]; entinostat [PMID 26272509, 27188386]; fulvestrant [PMID 31601247]; pentanal [PMID 26079696]; silicon dioxide [PMID 25895662]; valproic acid [PMID 29154799].